MNXR178319: RXN-9256.c

Reaction: (+)-heliannuol F = (-)-curcuhydroquinone
Not balanced or not checked.

The same reaction in each source database:
- ModelSEED rxn28457 (RXN-9256.c): (-)-curcuhydroquinone = (+)-heliannuol F
